# UDP-N-acetyl-D-galactosamine + G00159 <=> UDP + G00160
KEGG reaction R05932

## Equation
UDP-N-acetyl-D-galactosamine + G00159 <=> UDP + G00160

## Pathways
* Glycosaminoglycan biosynthesis - chondroitin sulfate / dermatan sulfate (map00532)
* Metabolic pathways (map01100)

## Modules
* Glycosaminoglycan biosynthesis, chondroitin sulfate backbone (M00058)

## Enzymes
* glucuronosyl-N-acetylgalactosaminyl-proteoglycan 4-beta-N-acetylgalactosaminyltransferase (EC 2.4.1.175)

## Orthologs
* chondroitin polymerizing factor (CHPF, K00747): human CHPF
* chondroitin sulfate synthase (CHSY, K13499): human CHSY1, CHSY3
* chondroitin synthase (fcbD, K13500)

## Comment
* Same as: R04603

## Cross-references
* RHEA: 20803
